# Tetrabenazine (JAN/INN)
KEGG drug D08575
Also called: Nitoman (TN); Xenazine (TN)

Properties:
- Formula: C19H27NO3
- Exact mass: 317.1991
- Mol weight: 317.42

Efficacy:
- Neuroleptic, Vesicular monoamine transporter inhibitor

Diseases:
- Huntington's disease

Targets:
- SLC18A2 (VMAT2)

Pathways of the targets:
- Synaptic vesicle cycle (hsa04721)
- Serotonergic synapse (hsa04726)
- Dopaminergic synapse (hsa04728)

Metabolism:
- Enzyme: CYP2D6; CYP3A4, CYP1A2, CBR

Class:
- Metabolizing enzyme substrate
- DG01892  CYP1A2 substrate
- DG01644  CYP2D6 substrate
- DG01633  CYP3A/CYP3A4 substrate
- DG02913  CYP3A4 substrate
- DG02972  CBR substrate

Classification:
- Anatomical Therapeutic Chemical (ATC) classification > N NERVOUS SYSTEM > N07 OTHER NERVOUS SYSTEM DRUGS > N07X OTHER NERVOUS SYSTEM DRUGS > N07XX Other nervous system drugs > N07XX06 Tetrabenazine
- USP drug classification > Central Nervous System Agents > Central Nervous System, Other > Tetrabenazine
- Therapeutic category of drugs in Japan > 1  Agents affecting nervous system and sensory organs > 11  Agents affecting central nervous system > 119  Miscellaneous > 1190  Miscellaneous
- Drug groups > Metabolizing enzyme substrate > DG01892  CYP1A2 substrate
- Drug groups > Metabolizing enzyme substrate > DG01644  CYP2D6 substrate
- Drug groups > Metabolizing enzyme substrate > DG01633  CYP3A/CYP3A4 substrate > DG02913  CYP3A4 substrate
- Drug groups > Metabolizing enzyme substrate > DG02972  CBR substrate
- Target-based classification of drugs > Transporters > Solute carrier family > SLC18 > SLC18A2 (VMAT2)
- New drug approvals in the USA [br08319.html] > New molecular entities and new therapeutic biological products
- New drug approvals in Japan [br08318.html] > Drugs with new active ingredients
- New drug approvals in the USA, Europe and Japan [br08328.html] > Approval dates by FDA, EMA and PMDA
- Drug metabolizing enzymes and transporters [br08309.html] > Drug metabolizing enzymes
- Pharmacogenomic biomarkers [br08341.html] > Polymorphisms and mutations affecting drug response

Comment:
- Same as: C11168
- Therapeutic category: 1190
- ATC code: N07XX06
- Product: D08575<JP/US>

Cross-references:
- CAS: 58-46-8
- PubChem: 96025259
- ChEBI: 64028 9467
- LigandBox: D08575
- NIKKAJI: J4.592F
